# SMIM3
Organism: Homo sapiens
Identifier: Q9BZL3
Protein name: Small integral membrane protein 3

Regulation collected from pathway and interaction resources:
- AR (Androgen receptor) regulates transcription of SMIM3 [HTRIdb; PMID 20610535]
- Binding partners, no direction known: ATP6V0C [HuRI, InnateDB, IntAct; PMID 25416956, 32296183]; BSCL2 [HPRD, IntAct; PMID 16189514, 25416956]; BSCL2 [HuRI, IntAct; PMID 32296183]; CLEC7A [HuRI, IntAct; PMID 32296183]; CNIH1 [HuRI, IntAct; PMID 32296183]; EMP1 [HuRI, IntAct; PMID 25416956, 32296183]; MAL [HuRI, IntAct; PMID 25416956, 32296183]; PLP1 [HuRI, IntAct; PMID 32296183]; PMP22 [HINT, HuRI, IntAct; PMID 25910212, 25416956, 32296183]

Intercellular roles and location: intracellular, plasma membrane transmembrane, transmembrane, transmembrane predicted